KLC4 (kinesin light chain 4)
Signalling relations curated in SPIKE. Organism: Homo sapiens.

- Interacts with: YWHAQ (Y2H) [PMID 17145710, 17353931]; YWHAB (Y2H) [PMID 17145710]; YWHAZ (Y2H) [PMID 15324660, 17145710, 17353931]; YWHAG (Y2H) [PMID 17145710, 17353931]; COIL (IP) [PMID 16713569]